A drug

[Properties]
Formula: C16H19N3O5
Exact mass: 333.1325
Mol weight: 333.34

[Efficacy]
Antipsoriatic

This drug is Orilotimod (USAN/INN).
KEGG drug D10651

[Comment]
Treatment of moderate to severe plaque psoriasis
Chemical structure group: DG01844

[Cross-references]
CAS: 186087-26-3
PubChem: 254741612
